Pathway figure: Enhancement of hepatocyte differentiation from human embryonic stem cells by Chinese medicine Fuzhenghuayu
Paper: Enhancement of hepatocyte differentiation from human embryonic stem cells by Chinese medicine Fuzhenghuayu. Jiamei Chen, et al. Sci Rep. 2016;6:18841. PMC4702137, F8
Text mining of the figure suggests these Homo sapiens genes: CTNNB1, NUMB, CCND1
Text mining of the figure suggests these Mus musculus genes: H9, Ctnnb1, Numb, Ccnd1, Myc

Caption: Cartoon illustration of the role of FZHY during hepatocyte differentiation: After the induction of definitive endoderm (DE) from hESC, DE cells were used to differentiate towards hepatocytes (hEH) in conjunction with treatment with FZHY. FZHY enhanced ERK and Wnt signaling pathways, and these two pathways interact at β-catenin. The increase of β-catenin after translocation into nuclei activated TCF1, which up-regulated its downstream genes, consequently enhancing the proliferation, differentiation and maturation of the differentiating cells. TCF1 down-regulated Notch pathway to inhibit the formation of cholangiocytes though up-regulation of Numb. In addition, the treatment with FZHY also inhibited the formation of mesenchymal cells.
